Caption: The cell cycle pathway showed the most significant upregulation while the cardiac muscle contraction pathway showed the most significant downregulation in EXO1_high breast cancer patients. (A) The pathway mapping plot of cell cycle pathway. The red color indicated up-regulated genes and light green color indicated subpathways of cell cycle pathway; (B) The pathway mapping plot of cardiac muscle contraction pathway. The dark green color indicated down-regulated genes and light green color indicated subpathways of cardiac muscle contraction pathway.
Paper: Elevated EXO1 expression is associated with breast carcinogenesis and poor prognosis. Jingjing Liu, et al. Ann Transl Med. 2021 Jan;9(2):135. PMC7867906, F6
Pathway figure: Cell cycle pathway showed the most significant upregulation while the cardiac muscle contraction pathway showed the most significant downregulation in EXO1_high breast cancer patients
